# HDC (histidine decarboxylase)

Organism: Homo sapiens
Source: PhosphoSitePlus regulatory sites

Modified sites with a known effect (1):
- S195 phosphorylation: YASDQAHsSVEKAGL | function: enzymatic activity, induced | PMID 37651872

Protein type: Amino Acid Metabolism - histidine; EC 4.1.1.22; Lyase
UniProt: P19113
